Adroitness of Andrographolide as a Natural Weapon Against Colorectal Cancer
The Adroitness of Andrographolide as a Natural Weapon Against Colorectal Cancer. Silpita Paul, et al. Front Pharmacol. 2021;12:731492. PMC8592893, F4

Diagram representing the immunomodulatory role of Andrographolide on the signaling pathways, that cause cancer: Andrographolide inhibits the functioning of NFκB, thus hampers the downstream signaling pathway mediated via MMP9; blocks the VEGFR-mediated PI3K/Akt, ERK & JAK/STAT signaling, which stimulate tumor progression; down-regulates β-catenine (β-cat) and suppresses Wnt signaling pathway to block tumor progression. Blocking of these signaling pathways lead to the suppression of cell proliferation and angiogenesis process, which eventually can cause tumor regression.

Possible Homo sapiens genes, matched automatically to the figure's text: TIRAP, MYD88, MTOR, JAK1, JAK2, GSK3B
Possible Mus musculus genes, matched automatically to the figure's text: Tirap, Myd88, Mtor, Jak1, Jak2, Stat1, Stat3, Gsk3b
